Pathway figure: Harnessing the Substrate Promiscuity of Dioxygenase AsqJ and Developing Efficient Chemoenzymatic Synthesis for Quinolones
Paper: Harnessing the Substrate Promiscuity of Dioxygenase AsqJ and Developing Efficient Chemoenzymatic Synthesis for Quinolones. Haoyu Tang, et al. ACS Catal. ;11(12):7186-7192. PMC9202757, F1

Caption: (A) Biosynthetic pathway of viridicatin and (B) preparation of quinolone analogs through chemo-enzymatic transformations.
